Reaction: Cycloartenol <-> Zymosterol (SABIO-RK)
Pathways: Terpenoid backbone biosynthesis
KEGG Reaction: R03765